Pathway figure: Nuclear PRAS40 couples the Akt/mTORC1 signaling axis to the RPL11-HDM2-p53 nucleolar stress response pathway
Paper: Nuclear PRAS40 couples the Akt/mTORC1 signaling axis to the RPL11-HDM2-p53 nucleolar stress response pathway. Jonathan J. Havel, et al. Oncogene. 2015 Mar 19;34(12):1487-1498. PMC4216640, F6

Caption: In response to growth factors and nutrients, Akt and mTORC1 phosphorylate PRAS40 leading to the formation of a nuclear-specific PRAS40- and RPL11-containing complex. PRAS40 suppresses the RPL11-HDM2-p53 pathway and inhibits the induction of cellular senescence under growth conditions. In healthy cells, this may be one mechanism by which mTORC1 and Akt prevent aberrant activation of the RPL11-HDM2-p53 pathway during routine ribosome biogenesis. Cancer cells that overexpress PRAS40 may exploit this mechanism to overcome oncogene-induced senescence.
